benzothiophene
Mus musculus, Comparative Toxicogenomics Database, MeSH C088015

Interactions in context:
- benzothiophene analog binds to and results in increased activity of ESR1 protein (PMID 15713417)
